# NFE2L2 (NFE2 like bZIP transcription factor 2)

Organism: Homo sapiens
Source: OmniPath curated transcription factor targets

Targets, with the resources that list them (39):
- SOD1 (superoxide dismutase 1): CollecTRI, DoRothEA, ExTRI, SIGNOR, TRRUST; PMID 22245129, 22493435, 24417315
- AKR1A1 (aldo-keto reductase family 1 member A1): KEGG, KEGG-MEDICUS
- TBXAS1 (thromboxane A synthase 1): CollecTRI, DoRothEA, ExTRI, GEREDB, ReMap, SIGNOR; PMID 14565864, 23766848
- GSS (glutathione synthetase): CollecTRI, DoRothEA, ExTRI, TRRUST; PMID 15890065, 22213475
- KMT2B (lysine methyltransferase 2B): KEGG
- SOD2 (superoxide dismutase 2): CollecTRI, DoRothEA, ExTRI, SIGNOR, TRRUST; PMID 18769717, 22493435
- AKR1C1 (aldo-keto reductase family 1 member C1): DoRothEA, KEGG-MEDICUS, PAZAR; PMID 16478829
- GSTA1 (glutathione S-transferase alpha 1): CollecTRI, DoRothEA, DoRothEA-A, GEREDB, KEGG, SIGNOR, TRRUST; PMID 16551619, 17077087, 22459801, 24024136
- KRT16 (keratin 16): CollecTRI, DoRothEA, ExTRI, GEREDB, SIGNOR, TRRUST; PMID 18629308
- CXCL8 (C-X-C motif chemokine ligand 8): CollecTRI, CytReg, DoRothEA, ExTRI, GEREDB, TRRUST; PMID 16220540, 21925595
- FTL (ferritin light chain): DoRothEA, PAZAR; PMID 16217041
- TXNRD1 (thioredoxin reductase 1): CollecTRI, DoRothEA, DoRothEA-A, ExTRI, GEREDB, KEGG, NTNU.Curated, PAZAR, ReMap; PMID 12949356, 15521073, 17942419, 21596795, 23571756
- GSTO2 (glutathione S-transferase omega 2): KEGG
- AKR1C2 (aldo-keto reductase family 1 member C2): CollecTRI, ExTRI, KEGG-MEDICUS, NTNU.Curated; PMID 16478829
- NQO2 (N-ribosyldihydronicotinamide:quinone dehydrogenase 2): CollecTRI, DoRothEA, ExTRI, GEREDB, PAZAR, ReMap; PMID 16545679
- ETS1 (ETS proto-oncogene 1, transcription factor): DoRothEA, PAZAR; PMID 16234432
- MTHFR (methylenetetrahydrofolate reductase): CollecTRI, DoRothEA, ReMap, TRRUST; PMID 16551619
- UGT2B7 (UDP glucuronosyltransferase family 2 member B7): CollecTRI, DoRothEA, TRRUST; PMID 18622263
- TXN (thioredoxin): CollecTRI, DoRothEA, DoRothEA-A, ExTRI, GEREDB, GOA, JASPAR, KEGG, PAZAR, SIGNOR; PMID 11279008, 12660821, 15521073, 15728556, 18629308, 22492997, 23413426
- TXNRD2 (thioredoxin reductase 2): KEGG
- PXDN (peroxidasin): CollecTRI, SIGNOR; PMID 29953917
- CAT (catalase): CollecTRI, DoRothEA, SIGNOR, TRRUST; PMID 22493435
- FTH1 (ferritin heavy chain 1): DoRothEA, PAZAR; PMID 10913165
- HBB (hemoglobin subunit beta): CollecTRI, DoRothEA, ExTRI, TRRUST; PMID 15206576, 15469687, 7937919
- GCLC (glutamate-cysteine ligase catalytic subunit): CollecTRI, DoRothEA, DoRothEA-A, ExTRI, GEREDB, GOA, NTNU.Curated, PAZAR, ReMap, SIGNOR, TFactS, TRRUST; PMID 10741850, 11118612, 11909699, 14500406, 14978030, 14985508, 15629866, 15988009 and 16 more
- GCLM (glutamate-cysteine ligase modifier subunit): CollecTRI, DoRothEA, ExTRI, HOCOMOCO, JASPAR, PAZAR; PMID 12657749, 16011481, 23000247, 12070177
- AKR1C4 (aldo-keto reductase family 1 member C4): KEGG-MEDICUS
- AKR1C3 (aldo-keto reductase family 1 member C3): DoRothEA, KEGG-MEDICUS, ReMap
- GNAI2 (G protein subunit alpha i2): DoRothEA, PAZAR; PMID 15640523
- TXN2 (thioredoxin 2): KEGG
- GPX2 (glutathione peroxidase 2): CollecTRI, DoRothEA, ExTRI, HOCOMOCO, JASPAR, PAZAR; PMID 16794261, 15923610
- TAS1R3 (taste 1 receptor member 3): KEGG
- HMOX1 (heme oxygenase 1): CollecTRI, DoRothEA, DoRothEA-A, ExTRI, GOA, KEGG, KEGG-MEDICUS, NTNU.Curated, SIGNOR, TRRUST; PMID 11274184, 12745069, 14688281, 14747657, 15122755, 15870071, 16407140, 16480751 and 63 more
- BRCA1 (BRCA1 DNA repair associated): CollecTRI, DoRothEA, ExTRI, TRRUST; PMID 23353771
- CFTR (CF transmembrane conductance regulator): CollecTRI, DoRothEA, ExTRI, NTNU.Curated, Pavlidis2021, TRRUST; PMID 20309604
- NQO1 (NAD(P)H quinone dehydrogenase 1): CollecTRI, DoRothEA, DoRothEA-A, ExTRI, GOA, HOCOMOCO, JASPAR, KEGG, KEGG-MEDICUS, NTNU.Curated, Pavlidis2021, SIGNOR, TRRUST; PMID 11013233, 11035254, 12149651, 12947090, 14510636, 15385560, 15574414, 15734732 and 29 more
- SLC39A3 (solute carrier family 39 member 3): KEGG
- ABCC1 (ATP binding cassette subfamily C member 1 (ABCC1 blood group)): CollecTRI, DoRothEA, ExTRI, GEREDB, PAZAR, ReMap; PMID 14550278, 17003472, 18038766, 19638449, 23667609, 11467849
- SDHB (succinate dehydrogenase complex iron sulfur subunit B): CollecTRI, DoRothEA, ExTRI, TRRUST; PMID 9492280
